# CCNB1-CDK1-GADD45A-PCNA complex

Organism: Homo sapiens
Source: CORUM
Cell line: H1299 cells; RKO cells
Purification: coimmunoprecipitation; far western blotting; pull down
Reference: PMID 12124778

Subunits (4):
- CCNB1 (cyclin B1): G2/mitotic-specific cyclin-B1
- CDK1 (cyclin dependent kinase 1): Cyclin-dependent kinase 1
- GADD45A (growth arrest and DNA damage inducible alpha): Growth arrest and DNA damage-inducible protein GADD45 alpha
- PCNA (proliferating cell nuclear antigen): Proliferating cell nuclear antigen

Synonyms: CDC2-PCNA-CCNB1-GADD45A complex
Functions: cell cycle
